Sirtuins and metabolism
Sirtuins in B lymphocytes metabolism and function. Bruno Ghirotto, et al. World J Exp Med. 2019 Jan 16;9(1):1-13. PMC6354076, F1

Sirtuins and metabolism. SIRTs are metabolic sensors that modulate a variety of metabolic pathways, including glycolysis (Warburg effect), gluconeogenesis, fatty acid oxidation, glutaminolysis, TCA cycle and OXPHOS. SIRTs 1, 3 and 6 restrain the glycolytic pathway through HIF-1α inhibition or direct effects. SIRT3 upregulates OXPHOS pathway by enhancing the activity of the mitochondrial complexes I, II and III and dampening ROS production. SIRT1 is also able to increase the fatty acid oxidation by activating PPAR-α and PGC1-α, while SIRT3 upregulates the fatty acid oxidation upon caloric restriction conditions. SIRT2 induces gluconeogenesis. SIRT3 and 4 activates and inhibits, respectively, the glutaminolysis by regulating the GDH activity. SIRT5 increases glycolysis by increasing the activity of the GAPDH enzyme. SIRT7 can also repress HIF-1α and therefore inhibit transcription of glycolytic genes. At last, SIRT1 performs a positive feedback loop with AMPK, since AMPK rises NAD+ levels in cells, which in turn enhances SIRT1 activity and lastly leads to AMPK activation. AMPK suppresses glycolysis via mTORC1 inhibition and promotes fatty acid oxidation. In the Figure, SIRTs are represented based on their functions only and not by localization. AMPK: AMP-activated protein kinase; GAPDH: Glyceraldehyde 3-phosphate dehydrogenase; GDH: Glutamate dehydrogenase enzyme; HIF-1α: Hypoxia-inducible factor 1-alpha; mTORC1: Target of rapamycin complex 1; NAD+: Nicotinamide adenine dinucleotide; OXPHOS: Oxidative phosphorylation; PGC1-α: Proliferator-activated receptor γ coactivator-1α; PPAR-α: Peroxisome proliferator-activated receptor alpha; ROS: Reactive oxygen species; SIRTs: Sirtuins; TCA: Tricarboxylic acid.

Candidate Homo sapiens genes, from OCR of the figure and alias matching: SIRT1, SIRT3, SIRT6, SIRT7, SIRT5, SIRT2, SIRT4
